Reaction: (S)-2-amino-6-oxohexanoate + NAD(P) + H2O = L-2-aminoadipate + NAD(P)H
Not balanced or not checked.

The same reaction in each source database:
- MetaCyc: (S)-2-amino-6-oxohexanoate + NAD(P)+ + H2O => L-2-aminoadipate + NAD(P)H + 2 H+
- ModelSEED: H2O + Allysine + NAD-P-OR-NOP = 2 H+ + L-2-Aminoadipate + NADH-P-OR-NOP

Names: L-alpha-aminoadipate delta-semialdehyde:NAD+ oxidoreductase; (S)-2-amino-6-oxohexanoate:NAD(P)+ 6-oxidoreductase; 1.2.1.31-RXN.c; 2-aminoadipate semialdehyde dehydrogenase; 2-aminoadipic semialdehyde dehydrogenase; L-2-aminoadipate 6-semialdehyde:NAD(P)+ 6-oxidoreductase; L-alpha-aminoadipate delta-semialdehyde oxidoreductase; L-alpha-aminoadipate delta-semialdehyde:nicotinamide adenine dinucleotide oxidoreductase; L-aminoadipate-semialdehyde dehydrogenase; alpha-aminoadipate reductase; alpha-aminoadipate-semialdehyde dehydrogenase; aminoadipate semialdehyde dehydrogenase
EC numbers: 1.2.1.31 (L-aminoadipate-semialdehyde dehydrogenase)
Source identifiers: MetaCyc 1.2.1.31-RXN, ModelSEED rxn17202
MetaNetX MNXR114957
